# CMP-N-acetylneuraminate + G13351 <=> CMP + G13352
KEGG reaction R13392

Equation
CMP-N-acetylneuraminate + G13351 <=> CMP + G13352

Pathways
* Glycosylphosphatidylinositol (GPI)-anchor biosynthesis (map00563)
* Metabolic pathways (map01100)

Comment
* enzyme not yet characterized

References
* Kobayashi A et al. alpha2,3 linkage of sialic acid to a GPI anchor and an unpredicted GPI attachment  site in human prion protein. J Biol Chem 295:7789-7798 (2020) PMID:32321762
